# mmu-miR-155-5p

Organism: Homo sapiens
Source: miRTarBase
Content: experimentally tested microRNA to target interactions; genes are those of the organism named

Repressed targets with strong evidence (1):
- PMAIP1 (phorbol-12-myristate-13-acetate-induced protein 1): ChIP-seq, Luciferase reporter assay; PMID 23572582
